vitamin E biosynthesis (tocotrienols)

Organisms with evidence: Hordeum vulgare, Arabidopsis thaliana
Source: MetaCyc

Reactions in order:
1. geranylgeranyl diphosphate + homogentisate + H+ => diphosphate + 2-methyl-6-geranylgeranyl-1,4-benzoquinol + CO2 (EC 2.5.1.116; RXN-14929)
   enzyme: homogentisate geranylgeranyl transferase [Hordeum vulgare], encoded by HGGT (Q7XB14)
2. 2-methyl-6-geranylgeranyl-1,4-benzoquinol => δ-tocotrienol (EC 5.5.1.24; RXN-14921)
   enzyme: δ-tocotrienol cyclase, gene not recorded (protein tocopherol cyclase)
   enzyme: delta-tocotrienol cyclase [Arabidopsis thaliana], encoded by VTE1; located in chloroplast
3. S-adenosyl-L-methionine + δ-tocotrienol => S-adenosyl-L-homocysteine + β-tocotrienol + H+ (EC 2.1.1.95; RXN-14919)
   enzyme: δ-tocotrienol methyltransferase, gene not recorded
   enzyme: delta-tocotrienol methyltransferase [Arabidopsis thaliana], encoded by G-TMT; located in chloroplast
4. S-adenosyl-L-methionine + 2-methyl-6-geranylgeranyl-1,4-benzoquinol => S-adenosyl-L-homocysteine + 2,3-dimethyl-6-geranylgeranyl-1,4-benzoquinol + H+ (EC 2.1.1.295; RXN-14917)
   enzyme: 2-methyl-6-geranylgeranyl-1,4-benzoquinol methyltransferase, gene not recorded (protein 2-methyl-6-phytyl-1,4-hydroquinone methyltransferase)
   enzyme: 2-methyl-6-geranylgeranyl-1,4-benzoquinol methyltransferase [Arabidopsis thaliana], encoded by VTE3; located in chloroplast
   follows step 1
5. 2,3-dimethyl-6-geranylgeranyl-1,4-benzoquinol => γ-tocotrienol (EC 5.5.1.24; RXN-14922)
   enzyme: γ-tocotrienol cyclase, gene not recorded (protein tocopherol cyclase)
   enzyme: gamma-tocotrienol cyclase [Arabidopsis thaliana], encoded by VTE1; located in chloroplast
6. S-adenosyl-L-methionine + γ-tocotrienol => S-adenosyl-L-homocysteine + α-tocotrienol + H+ (EC 2.1.1.95; RXN-14918)
   enzyme: γ-tocotrienol methyltransferase, gene not recorded
   enzyme: gamma-tocotrienol methyltransferase [Arabidopsis thaliana], encoded by G-TMT; located in chloroplast

Genes (4): HGGT, VTE1, G-TMT, VTE3

Identifier: PWY-7436
Synonyms: tocotrienol biosynthesis
Pathway class: Quinol and Quinone Biosynthesis; Vitamin Biosynthesis
Linked pathways: geranylgeranyl diphosphate -> geranylgeranyl diphosphate biosynthesis; homogentisate -> L-phenylalanine biosynthesis III (cytosolic, plants) -> 3-(4-hydroxyphenyl)pyruvate biosynthesis
Expected taxonomic range: Magnoliopsida
